Pathway figure: Mechanisms of E-cadherin regulation in sparse and dense cultures of colon cancer cells
Paper: Autoregulation of E-cadherin expression by cadherin–cadherin interactions. Maralice Conacci-Sorrell, et al. J Cell Biol. 2003 Nov 24;163(4):847-857. PMC2173691, F7
Automatic matches of the figure's words to Homo sapiens gene names (unchecked): ERBB2, CTNNB1, CAD, CDH1

Caption: Mechanisms of E-cadherin regulation in sparse and dense cultures of colon cancer cells. In sparse cultures, E-cadherin expression is suppressed by two different mechanisms. One involves activation of ERK (P-ERK) by receptor tyrosine kinases (RTK), such as ErbB-1 and ErbB-2. ERK activation induces Slug that inhibits E-cadherin expression by binding to the E-box of E-cadherin. The other pathway includes Slug induction by the β-catenin–TCF pathway. In dense cultures, the ERK pathway is inactive, the levels of ErbB-1, ErbB-2, and Slug are repressed and E-cadherin expression increases. This leads to recruitment of nuclear β-catenin to adherens junctions together with E-cadherin and the inhibition of β-catenin signaling. This further reduces Slug expression and relieves the inhibition on E-cadherin transcription resulting in elevated E-cadherin expression.
